crhr1.2
Organism: Xenopus tropicalis

Ligands in cell-cell communication lists:
1. crh: listed by ConnectomeDB2025; PMID 11123370, 15450949, 7692441, 9178757, 9326293, 9851694
2. ucn: listed by ConnectomeDB2025; PMID 11123370, 11416224, 15450949, 8612563, 9423932
3. ucn3: listed by ConnectomeDB2025; inferred from the human pair; PMID 11416224